kshA (3-ketosteroid-9-alpha-monooxygenase, oxygenase component, P71875), Mycobacterium tuberculosis H37Rv

Lipid metabolism enzyme curated in SwissLipids (SLP:000001163). Curated reactions: 6.

- O2 + H+ + androstenedione + NADH => 9alpha-hydroxy-androst-4-ene-3,17-dione + H2O + NAD+ [RHEA:45969]
- O2 + NADH + H+ + androsta-1,4-diene-3,17-dione => 9alpha-hydroxyandrosta-1,4-diene-3,17-dione + NAD+ + H2O [RHEA:32200]
- 3-oxo-23,24-bisnor-4-cholenoate + NADH + H+ + O2 => NAD+ + 9alpha-hydroxy-3-oxo-23,24-bisnorchol-4-en-22-oate + H2O [RHEA:45973]
- 3-oxo-23,24-bisnorchola-1,4-dien-22-oate + NADH + O2 + H+ => 9alpha-hydroxy-3-oxo-23,24-bisnorchola-1,4-dien-22-oate + NAD+ + H2O [RHEA:45977]
- H+ + O2 + NADH + 3-oxo-23,24-bisnor-4-cholenoyl-CoA => 9alpha-hydroxy-3-oxo-23,24-bisnorchol-4-en-22-oyl-CoA + H2O + NAD+ [RHEA:45981]
- NADH + O2 + 3-oxo-23,24-bisnor-chola-1,4-dienoyl-CoA + H+ => 9alpha-hydroxy-3-oxo-23,24-bisnor-chola-1,4-dien-22-oyl-CoA + H2O + NAD+ [RHEA:45985]